MNXR136081: uroporphyrinogen methyltransferase

Reaction: 2 S-adenosyl-L-homocysteine (MNXM1102167) + sirohydrochlorin (MNXM740871) = 2 S-adenosyl-L-methionine (MNXM1363767) + uroporphyrinogen III (MNXM414)
Not balanced or not checked.

The same reaction in each source database:
- ModelSEED rxn09557 (uroporphyrinogen methyltransferase; UPP3MT): 2 S-Adenosyl-L-methionine + UroporphyrinogenIII = 2 S-Adenosyl-homocysteine + 4 H+ + Sirohydrochlorin
